Pathway: GMP biosynthesis
Organism: Burkholderia orbicola (strain MC0-3)

Class: Purine metabolism

Sub-pathway: GMP from XMP (L-Gln route)
Step 1 of 1: GMP synthase [glutamine-hydrolyzing], gene guaA (Bcenmc03_2009), UniProt B1JUC0, EC 6.3.5.2
  XMP + L-glutamine + ATP + H2O = GMP + L-glutamate + AMP + diphosphate + 2 H(+) [RHEA:11680]
  Evidence for the pathway: by sequence model
